Pathway figure: Oxygen sensing and HIF pathway activation in embryonic neurogenesis
Paper: From Vessels to Neurons—The Role of Hypoxia Pathway Proteins in Embryonic Neurogenesis. Barbara K. Stepien, et al. Cells. 2024 Apr;13(7). PMC11012138, F3
Possible Homo sapiens genes, matched automatically to the figure's text: EPO, PAX6, DLX3, ASCL2, CTNNB1

Caption: Mechanism of oxygen sensing and HIF pathway activation in embryonic neurogenesis. (A) During early development, oxygen delivery to the embryonic neocortex is limited by the lack of vasculature. As a result, HIF-1α signaling is high in aRG cells, which promotes self-renewal. As neurogenesis progresses the ingrowth of blood vessels basally from VZ creates more oxygenated zones where more committed progenitor cells reside. These progenitors divide to produce postmitotic progeny, although its ultimate fate (neuronal or glial) appears to be regulated primarily by the developmental timing. The oxygen levels are also not uniform along the apicobasal axis, which adds another layer to the niche complexity. Although aRG cells reside in physiologically hypoxic regions, very low oxygen levels or anoxia can have adverse effects on progenitor proliferation and survival. (B) The effects of HIF-1α activity on different cell types in the developing neocortex. Activation of the HIF pathway generally maintains stemness and promotes survival and proliferation of aRG cells. This occurs at the expense of differentiative divisions and the production of more committed basal progenitors. This phenotype is caused at least in part, by increased glycolysis and HIF-dependent expression of trophic proteins such as EPO. Additionally, HIF promotes the expression of transcription factors such as Pax6 while being associated with the repression of differentiation markers such as Tbr2. However, the degree to which these genes are directly regulated by HIF is largely unknown. Moreover, the role of HIF in regulating basal progenitor subtypes is so far not understood. In newly generated neurons HIF-1α is critical for survival and may affect migration. HIF-1α also induces VEGF production by NPCs which is necessary for cortical vascularization. In glial progenitors HIF activity is particularly important for survival and proliferation of OPCs, while putting the brakes on oligodendrocyte maturation via Dlx3 and Ascl2 regulation. While HIF-2α is unlikely to be required for embryonic NPCs it plays a role in perinatal neuron survival, myelination and likely in ECs. (C) HIF signaling cross talks with other signaling pathways during neurogenesis. HIF-1α co-activates the transcription of Notch target genes such as hes-1 by binding to HRE elements directly as well as interacting with the Notch ICD. In addition, Notch can potentiate HIF-1α activity by sequestering FIH-1. HIF-1α also enhances Wnt signaling by inducing the expression of Tcf-1 and Lef-1 transcription factors, which bind β-catenin to activated Wnt-dependent transcription
